MNXR196231: R08988

Reaction: all-trans-beta-carotene = Strigolactone ABC-rings
Not balanced or not checked.

The same reaction in each source database:
- ModelSEED rxn15892 (R08988): beta-Carotene = Strigolactone ABC-rings
